2-amino-3-carboxymuconate-6-semialdehyde decarboxylase (ACMSD, UniProt Q8TDX5)

Organism: Homo sapiens
EC: 4.1.1.45

Function:
Converts alpha-amino-beta-carboxymuconate-epsilon-semialdehyde (ACMS) to alpha-aminomuconate semialdehyde (AMS). ACMS can be converted non-enzymatically to quinolate (QA), a key precursor of NAD, and a potent endogenous excitotoxin of neuronal cells which is implicated in the pathogenesis of various neurodegenerative disorders. In the presence of ACMSD, ACMS is converted to AMS, a benign catabolite. ACMSD ultimately controls the metabolic fate of tryptophan catabolism along the kynurenine pathway.

Reactions catalysed:
2-Amino-3-carboxymuconic acid semialdehyde => 2-Aminomuconic acid semialdehyde + Carbon dioxide
2-Amino-3-carboxymuconic acid semialdehyde + Hydrogen Ion => 2-Aminomuconic acid semialdehyde + Carbon dioxide